3-oxobutanoyl-[ACP] (cpd43271) in ModelSEED biochemistry

Formed in:
- Acetyl-CoA + H+ + Malonyl-acyl-carrierprotein- <=> CoA + CO2 + 3-oxobutanoyl-[ACP] (rxn48731)
- H+ + Malonyl-acyl-carrierprotein- + Acetyl-ACP <=> CO2 + ACP + 3-oxobutanoyl-[ACP] (rxn51443)
Consumed in:
- NADPH + H+ + 3-oxobutanoyl-[ACP] <=> NADP + (3R)-hydroxybutanoyl-[ACP] (rxn51444)
- H2O + Acetyl-ACP + 3-oxobutanoyl-[ACP] <=> H+ + ACP + (3S)-hydroxy-3-methylglutaryl-[ACP] (rxn53384)